The mitogen-activated protein kinase (MAPK) signaling pathway [reprinted with permission from ref
Engineered Protein Modification: A New Paradigm for Enhancing Biosensing Sensitivity and Diagnostic Accuracy. Zheng Xu, et al. Biosensors (Basel). 2026 Jan;16(1). PMC12839059, F1

(A) The mitogen-activated protein kinase (MAPK) signaling pathway [reprinted with permission from ref. [29]. Copyright (2021) MDPI]. (B) This figure depicts two genetically encoded fluorescent biosensors (FRET-based and translocation-based) that enable real-time, single-cell monitoring of CDK activity in living cells by detecting phosphorylation-driven conformational changes or subcellular translocation, overcoming the limitations of traditional population-based assays and facilitating studies of spatiotemporal CDK regulation across biological systems, the above figure shows the fluorescent groups of the FRET (fluorescence resonance energy transfer) sensor (yellow and blue represent donor/receptor fluorescent molecules respectively); the red “P” indicates phosphorylation modification, reflecting the kinase activity of CDK. [reprinted with permission from ref. [31]. Copyright (2025) Japan Society for Cell Biology]. (C) This figure illustrates the mechanism of a phosphorylation-responsive FRET-based protein switch: in the “No FRET” state (left), the switch’s coiled-coil sensor domains (red/blue) and fluorescent actuator domains (cyan/yellow) are separated; kinase-mediated phosphorylation induces a conformational rearrangement (right), bringing the fluorescent domains into proximity to generate a FRET signal (excited at 433 nm, emitting at 533 nm), while phosphatase reverses this process—aligning with the study’s focus on PTM-driven protein switches that enable reversible, real-time sensing of kinase activity via dynamic FRET signal changes [reprinted with permission from ref. [32]. Copyright (2024) American Chemical Society]. (D) Illustration of a representative phosphorylation/dephosphorylation signal transduction pathway. Phosphorylation cascade transmission process of cellular signals: After extracellular signaling molecules bind to cell membrane receptors, the signals are transmitted into the cytoplasm via relay molecules. A cascade reaction is formed through the step-by-step phosphorylation of protein kinases (inactive pink kinases are modified into active green kinases). Meanwhile, protein phosphatases can reverse this process to regulate the signals. Finally, the activated proteins enter the nucleus to initiate gene transcription, completing the signal response from the extracellular environment to the nucleus, which reflects the dynamic regulatory role of phosphorylation in signal transmission [reprinted with permission from ref. [33]. Copyright (2021) The Royal Society of Chemistry]. (E) PhosCancer consolidates extensive phosphorylation site data (* Corresponding to p < 0.05, ** represents p value < 0.01, *** represents p value < 0.001, **** corresponding to p < 0.0001) [reprinted with permission from ref. [35]. Copyright (2024) Elsevier]. (F) “Switch” Sensing Process of the Host-Guest Molecular Pair: In the “OFF” state (left side), the host (black cavity structure) and the guest (green segment) remain in an unbound, signal-off state. After the intermediate kinase catalyzes the phosphorylation modification of the peptide, the “ON” state (right side) shows that the modified peptide forms a specific binding with the host, switching the sensing signal to the activated state. This clearly demonstrates the implementation of “OFF-ON” selective sensing for phosphorylated peptide modifications via the orthogonal recognition mechanism of the host–guest pair [reprinted with permission from ref. [37]. Copyright (2018) American Chemical Society]. (G) Inspired by the biomimetic process of protein phosphorylation, a peptide functionalized with a dihydrogen phosphate group (−PO4H2) was designed. Compared with natural and conventional peptides, this functionalized peptide exhibits significantly enhanced hydrophilicity and anti-fouling performance [reprinted with permission from ref. [39]. Copyright (2023) American Chemical Society]
